phenols (Homo sapiens): relations recorded in HumanCyc
Pathway Commons derived these pairs by rule from the database's reactions. Any PMIDs belong to those reactions, and may not test the pair.

phenols is produced from aryl dialkyl phosphate; aryl sulfate; phenyl acetate.
phenols is used to produce adenosine 3',5'-bismonophosphate(4-); aryl sulfate.
phenols reacts with 3'-phosphonato-5'-adenylyl sulfate(4-).